KDM3A: pathway-derived functional interactions
Reactome functional interaction network. Organism: Homo sapiens.

- KDM3A is acted on by [expression control] MAX, SETDB1, SRF.
- KDM3A is functionally linked, without direction, to [same complex, shared input] GPS2, NR1H2, NR1H3, RXRA, RXRB.
- KDM3A is functionally linked, without direction, to [same reaction] AR.